PSMB7 (proteasome (prosome, macropain) subunit, beta type, 7)
Signalling relations curated in SPIKE. Organism: Homo sapiens.

Interacts with: PSMB3 (Y2H) [PMID 17145710]; PSMB5 (Y2H) [PMID 14733938, 17145710, 17948026]; PSMA2 (Y2H) [PMID 17145710]; EPB41 (Y2H) [PMID 17145710, 17353931]; PSMA7 (IP) [PMID 15987638]; PSMB1 (Y2H) [PMID 14733938, 17145710, 17948026]; EMG1 (Y2H) [PMID 16169070, 17145710]; POMP (Y2H) [PMID 14733938, 17948026]; PSMB6 (Y2H) [PMID 14733938, 17145710, 17948026]; PAK2 (Y2H) [PMID 17145710, 17353931]; PSMD6 (Y2H) [PMID 17145710, 17353931]; EIF1B (Y2H) [PMID 17145710]; PSMB4 (Y2H) [PMID 17948026]; PLK1 (IP) [PMID 16189514]; PSMD4 (IP) [PMID 16990800]; PSMB7 (Y2H) [PMID 14733938, 17948026]; PSMB7 (Y2H) [PMID 14733938, 17948026]; PSMB8 (Y2H) [PMID 17145710]; PSMB9 (Y2H) [PMID 14733938, 17145710]